# Aqp2 (aquaporin 2)

Organism: Mus musculus
Source: PhosphoSitePlus regulatory sites

Modified sites with a known effect (5):
- S256 phosphorylation: REVRRRQsVELHSPQ | function: activity, induced; protein stabilization; molecular association, regulation; intracellular localization; receptor internalization, inhibited; phosphorylation | process: exocytosis, altered; endocytosis, altered | protein binding: 14-3-3 theta (induced); 14-3-3 zeta (induced); ANXA2 (disrupted); HSC70 (disrupted); ACTG1 (disrupted) | PMID 16641094; 18606813; 19144687; 19966308; 24876223; 26645691
- S261 phosphorylation: RQSVELHsPQSLPRG | function: ubiquitination; intracellular localization | PMID 19966308; 29212817
- S264 phosphorylation: VELHSPQsLPRGSKA | function: molecular association, regulation; intracellular localization | protein binding: 14-3-3 theta (induced) | PMID 19966308; 26645691
- S269 phosphorylation: PQSLPRGsKA_____ | function: protein stabilization; molecular association, regulation; intracellular localization | process: endocytosis, induced; endocytosis, altered; endocytosis, inhibited | protein binding: 14-3-3 theta (induced); 14-3-3 zeta (induced); HSP70 (disrupted); SIPA1L1 (disrupted) | PMID 18606813; 19966308; 23935101; 24876223; 26645691; 28336531; 32799672; 36823952
- K270 ubiquitylation: QSLPRGSkA______ | function: protein stabilization; ubiquitination | PMID 24876223; 28052875

Protein type: Channel, misc.; Membrane protein, integral; Membrane protein, multi-pass; Transporter; Transporter, aquaporin family
UniProt: P56402
